Papaverine
Oryctolagus cuniculus, Comparative Toxicogenomics Database, MeSH D010208

Effects on cell and tissue processes:
- Papaverine results in increased vasodilation, in Heart, Blood Vessels (PMID 3231126)
